mannopeptimycin biosynthetic gene cluster from Streptomyces hygroscopicus (MIBiG BGC0000388)

Organism: Streptomyces hygroscopicus (NCBI taxon 1912)
Biosynthetic class: NRPS, Type I
Locus: AY735112.1
Annotation: completeness unknown, quality questionable.

Compounds
mannopeptimycin: C58H86N12O26+2, 1366.5765 Da; SMILES C[C@H]([C@H]1C(=O)N[C@@H](C(=O)N[C@H](C(=O)N[C@@H](C(=O)N[C@H](C(=O)NCC(=O)N1)CO)[C@H]([C@@H]2CNC(=[N+]2[C@@H]3[C@H]([C@H]([C@@H]([C@H](O3)O)O)O)O)N)O)[C@H]([C@@H]4C[NH+]=C(N4)N)O)CC5=CC=C(C=C5)O[C@@H]6[C@H]([C@H]([C@@H]([C@H](O6)CO)O[C@@H]7[C@H]([C@H]([C@@H]([C@H](O7)CO)O)OC(=O)CC(C)C)O)O)O)C8=CC=CC=C8; bioactivity: antibacterial; structure evidence: Mass spectrometry [doi:10.1021/acs.biochem.3c00428]; database ids pubchem:90658418

Genes, in cluster order
mppC (AAU34194.1; 323 aa, + strand): acetyltransferase MppC
mppD (AAU34195.1; 471 aa, + strand): sugar binding protein MppD. predicted role: biosynthetic, additional
mppE (AAU34196.1; 303 aa, + strand): ABC transporter MppE. predicted role: transport
mppF (AAU34197.1; 296 aa, + strand): ABC transporter MppF. predicted role: transport
mppG (AAU34198.1; 425 aa, + strand): polyprenyl mannose synthase MppG. predicted role: biosynthetic, additional; domains Glycos_transf_2
mppH (AAU34199.1; 470 aa, + strand): polyprenyl phospho-mannosyltransferase MppH
mppI (AAU34200.1; 509 aa, + strand): polyprenyl phospho-mannosyltransferase MppI
mppJ (AAU34201.1; 337 aa, + strand): methyltransferase MppJ. predicted role: biosynthetic, additional
mppA (AAU34202.1; 2747 aa, + strand): mannopeptimycin peptide synthetase MppA. predicted role: biosynthetic; domain order AMP-binding - PCP - Condensation_LCL - AMP-binding - PCP - Condensation_DCL - AMP-binding - PCP
mppB (AAU34203.1; 3668 aa, + strand): mannopeptimycin peptide synthetase MppB. predicted role: biosynthetic; domain order Condensation_LCL - AMP-binding - PCP - Epimerization - TIGR01720 - Condensation_DCL - AMP-binding - PCP - Condensation_LCL - PCP - Epimerization - TIGR01720
mppK (AAU34204.1; 439 aa, + strand): alpha/beta hydrolase MppK. predicted role: biosynthetic, additional
mppL (AAU34205.1; 450 aa, + strand): ABC transporter MppL. predicted role: transport
mppM (AAU34206.1; 408 aa, + strand): isovaleryltransferase MppM. predicted role: biosynthetic, additional
mppN (AAU34207.1; 456 aa, + strand): isovaleryltransferase MppN. predicted role: biosynthetic, additional
mppO (AAU34208.1; 341 aa, + strand): predicted non-heme iron hydroxylase MppO. predicted role: biosynthetic, additional; domain order TauD
mppP (AAU34209.1; 293 aa, + strand): PLP-dependent aminotransferase MppP. predicted role: biosynthetic, additional; domain order Aminotran_1_2
mppQ (AAU34210.1; 415 aa, + strand): PLP-dependent aminotransferase MppQ. predicted role: biosynthetic, additional; domain order Aminotran_1_2
mppR (AAU34211.1; 302 aa, + strand): conserved hypothetical protein MppR
mppS (AAU34212.1; 329 aa, + strand): putative transcriptional regulator MppS
mppT (AAU34213.1; 71 aa, + strand): conserved hypothetical protein MppT. predicted role: biosynthetic, additional
mppU (AAU34214.1; 222 aa, + strand): two component response regulator MppU. predicted role: regulatory
mppV (AAU34215.1; 390 aa, + strand): two component sensor kinase MppV. predicted role: regulatory
mppW (AAU34216.1; 142 aa, + strand): hypothetical lipoprotein MppW
mppX (AAU34217.1; 306 aa, + strand): ABC transporter MppX. predicted role: transport
mppY (AAU34218.1; 543 aa, + strand): conserved hypothetical protein MppY
mppZ (AAU34219.1; 421 aa, + strand): conserved hypothetical protein MppZ
mppZ1 (AAU34220.1; 136 aa, + strand): lactone-dependent transcriptional regulator MppZ1

Assembly line
Modules named Unk have no recorded position, so they may be out of order or listed twice.
Module Unk01 on mppA (NRPS type1): adenylation selecting serine [Structure-based inference [PMID 16723579]]
Module Unk02 on mppA (NRPS type1): adenylation selecting glycine [Structure-based inference [PMID 16723579]]
Module Unk03 on mppA (NRPS type1): adenylation selecting phenylalanine [Structure-based inference [PMID 16723579]]
Module Unk04 on mppB (NRPS type1): adenylation selecting tyrosine [Structure-based inference [PMID 16723579]]
Module Unk05 on mppB (NRPS type1): adenylation selecting S-beta-hydroxyenduracididine [ATP-PPi exchange assay; Structure-based inference]

References: PMID 16723579, doi:10.1021/acs.biochem.3c00428